Reaction class: C1y-C1y:*-*:C1y+C6a+O2x-C1y+C6a+O2x
KEGG reaction class RC00509 (atom-type changes at the reaction centre, the different atoms and the matched atoms)

Substrate-product pairs
  UDP-glucuronate / UDP-L-iduronate
  UDP-N-acetyl-D-galactosaminuronic acid / UDP-2-acetamido-2-deoxy-L-altruronic acid
  Heparosan-N-sulfate L-iduronate / Heparosan-N-sulfate D-glucuronate
  (Alginate)n / (beta-D-Mannuronate)n

Reactions
  UDP-glucuronate <=> UDP-L-iduronate (R01387)
  UDP-N-acetyl-D-galactosaminuronic acid <=> UDP-2-acetamido-2-deoxy-L-altruronic acid (R13088)
  Heparosan-N-sulfate D-glucuronate <=> Heparosan-N-sulfate L-iduronate (R04389)
  (beta-D-Mannuronate)n <=> (Alginate)n (R08693)

Pathways
  Fructose and mannose metabolism (rn00051)
  O-Antigen nucleotide sugar biosynthesis (rn00541)
  Metabolic pathways (rn01100)

Orthologs
  mannuronan 5-epimerase [EC:5.1.3.37] (K01795)
